Pathway: selenocysteinyl-tRNA(Sec) biosynthesis
Organism: Paraburkholderia phymatum (strain DSM 17167 / CIP 108236 / LMG 21445 / STM815) (Burkholderia phymatum)

Class: Aminoacyl-tRNA biosynthesis

Sub-pathway: L-seryl-tRNA(Sec) from L-serine and tRNA(Sec)
Step 1 of 1: Serine--tRNA ligase, gene serS (Bphy_0642), UniProt B2JEF5, EC 6.1.1.11
  tRNA(Ser) + L-serine + ATP = L-seryl-tRNA(Ser) + AMP + diphosphate + H(+) [RHEA:12292]
  tRNA(Sec) + L-serine + ATP = L-seryl-tRNA(Sec) + AMP + diphosphate + H(+) [RHEA:42580]
  Location: Cytoplasm
  Function: Catalyzes the attachment of serine to tRNA(Ser). Is also able to aminoacylate tRNA(Sec) with serine, to form the misacylated tRNA L-seryl-tRNA(Sec), which will be further converted into selenocysteinyl-tRNA(Sec).
  Evidence for the pathway: by sequence model
